(2,3,5,6-tetrafluoro-4-methoxymethylphenyl)methyl-2,2-dimethyl-3-(1-propenyl)cyclopropanecarboxylate
Homo sapiens, Comparative Toxicogenomics Database, MeSH C492600

(2,3,5,6-tetrafluoro-4-methoxymethylphenyl)methyl-2,2-dimethyl-3-(1-propenyl)cyclopropanecarboxylate results in increased expression of mRNA:
- CYP2B6 (PMID 19378387)
